Automatic matches of the figure's words to Homo sapiens gene names (unchecked): BAX, PAIP1, TLR2, TLR4, TRAF2, TRAF6, TNF, IL6

Caption: The IRE1α-XBP1 pathway in inflammation. (a) In macrophages, upon ligand activation, TLR2/TLR4 recruits adaptor proteins including TRAF6 and induces NOX2-dependent production of ROS, which leads to IRE1α activation. Subsequently, XBP1s induces transcription of inflammatory cytokines, such as Tnf and Il-6. The recruitment of adapter proteins to IRE1α, such as BAX/BAK and AIP1, seems to be important for optimal activation of IRE1α, and for Xbp1 mRNA splicing and JNK activation. (b) In response to ER stress, the cytoplasmic domain of IRE1α forms a complex containing TRAF2 and triggers the activation of ASK1/JNK, which subsequently phosphorylates AP1. (c) The IRE1α-TRAF2 complex interacts with and activates IKK, which IKK initiates the degradation of IκB by phosphorylation, leading to nuclear entry of NF-κB. Activated AP1 and NF-κB then induce the transcription of genes involved in inflammation.
Paper: Stressed out about obesity: IRE1α-XBP1 in metabolic disorders. Haibo Sha, et al. Trends Endocrinol Metab. ;22(9):374-381. PMC3163776, Figure 2
Pathway figure: IRE1Alpha-XBP1 pathway in inflammation
